metT-leuW-glnUW-metU-glnVX
Escherichia coli K-12 MG1655, RegulonDB 14.5

Location: 696430-697133, reverse strand
Promoter sequences: the transcription start is the capital letter

Genes in order:
1. metT (b0673): tRNA-Met(CAU)
2. leuW (b0672): tRNA-Leu(UAG)
3. glnU (b0670): tRNA-Gln(UUG)
4. glnW (b0668): tRNA-Gln(UUG)
5. metU (b0666): tRNA-Met(CAU)
6. glnV (b0665): tRNA-Gln(CUG)
7. glnX (b0664): tRNA-Gln(CUG)

Transcription units:
- glnW, metU, glnV, glnX, from promoter glnWp; ends at a mapped terminator. Unrated evidence.
- metT, leuW, glnU, glnW, metU, glnV, glnX, from promoter metTp (sigma70), start -30 from metT, sequence caattttccttgaaaaagaggttgacgctgcaaggctctatacgcataatgcgccccgcaAcgccgataaggtatcgcgaa; activated by Fis; repressed by ppGpp; ends at a mapped terminator. Strong evidence, PMID 18033800, 6163550, 6286682.
